Pathway figure: Folate/homocysteine metabolic pathway
Paper: Pemetrexed alters folate phenotype and inflammatory profile in EA.hy 926 cells grown under low-folate conditions. Andrea L. Hammons, et al. Eur J Pharmacol. ;696(0):12-17. PMC4051202, F1

Caption: Folate/homocysteine metabolic pathway. 5-MTHF, 5-methyltetrahydrofolate; THF, tetrahydrofolate; 5,10-MTHF, 5,10-methenyltetrahydrofolate; 5,10-MeTHF, 5,10-methylenetetrahydrofolate; FA, folic acid; DHF, dihydrofolate; Hcy, homocysteine; dUMP, deoxyuridine monophosphate; dTMP, deoxythymidine monophosphate; SAH, S-adenosylhomocysteine; SAM, S-adenosylmethionine; DHFR, dihydrofolate reductase; TYMS, thymidylate synthase; PMX, pemetrexed.
